Pathway figure: Metabolomic Profiling of Cellular Responses to Carvedilol Enantiomers in Vascular Smooth Muscle Cells
Paper: Metabolomic Profiling of Cellular Responses to Carvedilol Enantiomers in Vascular Smooth Muscle Cells. Mingxuan Wang, et al. PLoS One. 2010;5(11):e15441. PMC2991354, F6

Caption: Metabolites in red/green display increased/decreased concentrations upon S-Carvedilol treatment.
